iUMNK88_1353: Pentose and Glucuronate Interconversions
Organism: Escherichia coli UMNK88
5 reactions and 4 genes.

1. Ribitol transport in via proton symporter
   H+ [extracellular space] + Ribitol [extracellular space] → H+ [cytosol] + Ribitol [cytosol]
   Genes: UMNK88_2632

2. Ribitol dehydrogenase, EC 1.1.1.56
   NAD+ + Ribitol ⇌ H+ + NADH + D-Ribulose  (cytosol)
   Genes: UMNK88_2637

3. D-ribulokinase (D-ribulose), EC 2.7.1.16, 2.7.1.47
   ATP + D-Ribulose → ADP + H+ + D-Ribulose 5-phosphate  (cytosol)
   Genes: UMNK88_2638

4. D-arabinitol transport in via proton symporter
   D-Arabitol [extracellular space] + H+ [extracellular space] → D-Arabitol [cytosol] + H+ [cytosol]
   Genes: UMNK88_2632

5. D-arabitol dehydrogenase, EC 1.1.1.11
   D-Arabitol + NAD+ ⇌ H+ + NADH + D-Xylulose  (cytosol)
   Genes: UMNK88_2634